EC 5.2.1.4: maleylpyruvate isomerase (BRENDA)
Reaction: 3-maleylpyruvate = 3-fumarylpyruvate
Class: Isomerases > cis-trans-Isomerases > cis-trans Isomerases (only sub-subclass identified to date)
Synonyms: Isomerase, maleylpyruvate, MPI, maleylpyruvate isomerase, 3-maleylpyruvate cis-trans-isomerase, MDMPI, msh gene, ncgl2918 gene, NagL, NarL, mycothiol-dependent maleylpyruvate isomerase, thiol-dependent maleylpyruvate isomerase, BagL, HbzG
BRENDA pathways: 3-phenylpropionate degradation
KEGG pathways: Microbial metabolism in diverse environments; Tyrosine metabolism
MetaCyc pathways: 5-nitroanthranilate degradation; gentisate degradation I

Protein:
- Pseudomonas sp., Arthrobacter sp., Acinetobacter sp., Acinetobacter sp. CHC, Arthrobacter sp. 4CB/2-1, Bacillus sp. (in: Bacteria), Bacillus sp. (in: Bacteria) B4, Corynebacterium sp., Delftia acidovorans, Delftia acidovorans 16, Geobacillus stearothermophilus, Geobacillus stearothermophilus 6T-5, Moraxella sp., Moraxella sp. OA3, Nocardia globerula, Nocardia sp., Nocardia sp. 3CS, Priestia megaterium, Priestia megaterium 410, Rhodococcus rhodnii, Rhodococcus sp., Rhodococcus sp. A81, Klebsiella pneumoniae, Klebsiella pneumoniae M5a1, Salmonella enterica subsp. enterica serovar Typhimurium, Rhodococcus erythropolis, Rhodococcus erythropolis S1, Pseudomonas putida, Corynebacterium glutamicum, Arthrobacter sp. scl-2, Rhodococcus sp. NCIMB 12038, Ralstonia sp., Ralstonia sp. U2, Pseudomonas alcaligenes, Pseudomonas alcaligenes NCIMB 9867 [Lack 1961, Tomasek 1986, Hagedorn 1985, Clark 1979, Robson 1996, Jones 1990, Goetz 1992, Suemori 1995, Jain 1996, Shen 2005, Rong 2009, Liu 2010, Fang 2011, Liu 2015]
- basonym Alcaligenes eutrophus; Cupriavidus necator [Hagedorn 1985]
- strain PhphXAa-B, strain NP-1,strain SAL-1, strain SAL-6, strain SAL-8, strain SAL-11; Bacillus sp. (in: Bacteria) [Crawford 1979]
- bagL (H6TG59) (gene bagL); Paenibacillus sp., Paenibacillus sp. NyZ101 [Liu 2012]
- Cgl3021 (Q8NLC1) (wild type); Corynebacterium glutamicum [Wang 2007]
- Cgl3021 (Q8NLC1) (wild type; mshA-, mshB-, mshC-, mshD-deletion mutants); Corynebacterium glutamicum [Feng 2006]

Natural substrates and products:
- 3-Maleylpyruvate -> 3-Fumarylpyruvate; Arthrobacter sp., Arthrobacter sp. scl-2, Paenibacillus sp., Paenibacillus sp. NyZ101 [Rong 2009, Liu 2012]
- 3-Maleylpyruvate -> ? (enzyme is involved in the pathway of 2-hydroxybenzoate degradation); Bacillus sp. (in: Bacteria) [Crawford 1979]
- 3-Maleylpyruvate -> ? (enzyme of the gentisate pathway); Arthrobacter sp., Klebsiella pneumoniae, Klebsiella pneumoniae M5al, Klebsiella pneumoniae M5a1, Salmonella enterica subsp. enterica serovar Typhimurium, Rhodococcus erythropolis, Rhodococcus erythropolis S1 [Tomasek 1986, Robson 1996, Jones 1990, Goetz 1992, Suemori 1995]
- 3-Maleylpyruvate -> ? (mutants lacking maleylpyruvate isomerase accumulate maleylpyruvate when exposed to 3-hydroxybenzoate and growth is inhibited); Klebsiella pneumoniae, Klebsiella pneumoniae M5al, Klebsiella pneumoniae M5a1 [Jones 1990]
- 3-Maleylpyruvate -> ? (pathway for the degradation of 3,5-xylenol); Pseudomonas putida, Pseudomonas putida NCIB9869 [Jain 1996]
- Maleylpyruvate -> Fumarylpyruvate; Corynebacterium glutamicum, Corynebacterium glutamicum RES167 [Shen 2005]

Substrates and products:
- BagL is a thiol-dependent maleylpyruvate isomerase catalyzing the isomerization of maleylpyruvate to fumarylpyruvate with L-cysteine, cysteinylglycine, or glutathione, as its cofactor; Paenibacillus sp., Paenibacillus sp. NyZ101 [Liu 2012]
- 3-maleylpyruvate + -> 3-fumarylpyruvate; Corynebacterium glutamicum [Feng 2006, Wang 2007]
- 3-Maleylpyruvate -> 3-Fumarylpyruvate; Arthrobacter sp., Geobacillus stearothermophilus, Priestia megaterium, Corynebacterium sp., Bacillus sp. (in: Bacteria), Cupriavidus necator, Nocardia globerula, Rhodococcus rhodnii, Moraxella sp., Nocardia sp., Rhodococcus sp., Delftia acidovorans, Acinetobacter sp., Bacillus sp. (in: Bacteria) B4, Priestia megaterium 410, Moraxella sp. OA3, Geobacillus stearothermophilus 6T-5, Rhodococcus sp. A81, Nocardia sp. 3CS, Arthrobacter sp. 4CB/2-1, Acinetobacter sp. CHC, Delftia acidovorans 16 [Tomasek 1986, Hagedorn 1985, Clark 1979]
- 3-Maleylpyruvate <=> 3-Fumarylpyruvate; Pseudomonas alcaligenes, Pseudomonas alcaligenes NCIMB 9867 [Liu 2015]
- Maleylacetoacetate -> ?; Priestia megaterium, Priestia megaterium 410 [Hagedorn 1985]
- Maleylacetoacetate -> ? (very weak activity); Arthrobacter sp., Arthrobacter sp. 4CB/2-1 [Hagedorn 1985]
- Maleylpyruvate -> Fumarylpyruvate; Rhodococcus sp., Rhodococcus sp. NCIMB 12038, Ralstonia sp., Ralstonia sp. U2 [Liu 2010, Fang 2011]
- Maleylpyruvate -> Fumarylpyruvate (at pH 8.0); Corynebacterium glutamicum, Corynebacterium glutamicum RES167 [Shen 2005]

Cofactors:
- L-cysteine, cysteinylglycine, or glutathione are possible cofactor, dependent on, cofactor kinetics, overview; Paenibacillus sp. [Liu 2012]
- MSH, mycothiol, 1D-myo-inosityl-1-(N-acetyl-L-cysteinyl)amido-2-deoxy-a-D-glucopyranoside; Corynebacterium glutamicum [Wang 2007]
- MSH, mycothiol, 1D-myo-inosityl-1-(N-acetyl-L-cysteinyl)amido-2-deoxy-a-D-glucopyranoside, purified and identified by HPLC and mass spectrometric analysis; Corynebacterium glutamicum [Feng 2006]
- glutathione (dependent on reduced glutathione); Ralstonia sp. [Fang 2011]
- mycothiol (dependent on); Rhodococcus sp. [Liu 2010]

Metals and ions:
- Mg2+, Ca2+, Cu2+, Ni2+, Mn2+ have no effect; Corynebacterium glutamicum [Feng 2006]
- Ni2+ (activates); Paenibacillus sp. [Liu 2012]
- Zn2+ (activating); Corynebacterium glutamicum [Feng 2006]
- Zn2+ (probably required for activity); Corynebacterium glutamicum [Wang 2007]

Activators (+):
- EDTA (weak activator at 1 mM); Corynebacterium glutamicum [Feng 2006]
- glutathione (dependent on glutathione); Pseudomonas alcaligenes [Liu 2015]
- glutathione (glutathione-dependent enzyme: strain PhphXAa-B, strain NP-1, glutathione-independent enzyme: strain SAL-1, strain SAL-6, strain SAL-8, strain SAL-11); Bacillus sp. (in: Bacteria) [Crawford 1979]
- glutathione (no requirement for reduced glutathione); Arthrobacter sp., Geobacillus stearothermophilus, Priestia megaterium, Corynebacterium sp., Bacillus sp. (in: Bacteria), Nocardia globerula, Rhodococcus rhodnii, Nocardia sp., Rhodococcus sp., Rhodococcus erythropolis [Tomasek 1986, Hagedorn 1985, Suemori 1995]
- glutathione (reduced glutathione required); Cupriavidus necator, Moraxella sp., Delftia acidovorans, Acinetobacter sp., Salmonella enterica subsp. enterica serovar Typhimurium [Hagedorn 1985, Goetz 1992]

Inhibitors (-):
- EDTA (complete inhibitory at 10 mM); Corynebacterium glutamicum [Feng 2006]
- Fe3+ (weak inhibitor); Corynebacterium glutamicum [Feng 2006]
- iodoacetamide; Moraxella sp. [Hagedorn 1985]
- iodoacetamide (no inhibition); Priestia megaterium [Hagedorn 1985]
- iodoacetate; Priestia megaterium [Hagedorn 1985]
- NEM; Geobacillus stearothermophilus, Moraxella sp. [Hagedorn 1985, Clark 1979]
- NEM (irreversible); Salmonella enterica subsp. enterica serovar Typhimurium [Goetz 1992]
- NEM (no inhibition); Arthrobacter sp., Priestia megaterium [Tomasek 1986, Hagedorn 1985]
- PCMB; Priestia megaterium [Hagedorn 1985]

KM:
- 0.344 mM for maleylpyruvate (mutant enzyme R109A, in 50 mM phosphate buffer, pH 8.0, at 22°C); Ralstonia sp. [Fang 2011]
- 0.346 mM for maleylpyruvate (mutant enzyme N108A, in 50 mM phosphate buffer, pH 8.0, at 22°C); Ralstonia sp. [Fang 2011]
- 0.407 mM for maleylpyruvate (mutant enzyme H104A, in 50 mM phosphate buffer, pH 8.0, at 22°C); Ralstonia sp. [Fang 2011]
- 0.566 mM for maleylpyruvate (wild type enzyme, in 50 mM phosphate buffer, pH 8.0, at 22°C); Ralstonia sp. [Fang 2011]
- 0.69 mM for maleylpyruvate (mutant enzyme T11A, in 50 mM phosphate buffer, pH 8.0, at 22°C); Ralstonia sp. [Fang 2011]
- 1.029 mM for maleylpyruvate (mutant enzyme R8A, in 50 mM phosphate buffer, pH 8.0, at 22°C); Ralstonia sp. [Fang 2011]
- 148.4 mM for 3-maleylpyruvate; Corynebacterium glutamicum [Feng 2006]
- 2.355 mM for maleylpyruvate (mutant enzyme R176A, in 50 mM phosphate buffer, pH 8.0, at 22°C); Ralstonia sp. [Fang 2011]
- 3.339 mM for maleylpyruvate (mutant enzyme R8A/R176A, in 50 mM phosphate buffer, pH 8.0, at 22°C); Ralstonia sp. [Fang 2011]
- 6.517 mM for maleylpyruvate (mutant enzyme Q49A, in 50 mM phosphate buffer, pH 8.0, at 22°C); Ralstonia sp. [Fang 2011]

kcat:
- 0.54 s-1 for maleylpyruvate (mutant enzyme R109A, in 50 mM phosphate buffer, pH 8.0, at 22°C); Ralstonia sp. [Fang 2011]
- 1.06 s-1 for maleylpyruvate (mutant enzyme R8A/R176A, in 50 mM phosphate buffer, pH 8.0, at 22°C); Ralstonia sp. [Fang 2011]
- 101.3 s-1 for maleylpyruvate (wild type enzyme, in 50 mM phosphate buffer, pH 8.0, at 22°C); Ralstonia sp. [Fang 2011]
- 11.11 s-1 for maleylpyruvate (mutant enzyme H104A, in 50 mM phosphate buffer, pH 8.0, at 22°C); Ralstonia sp. [Fang 2011]
- 120.9 s-1 for maleylpyruvate (mutant enzyme T11A, in 50 mM phosphate buffer, pH 8.0, at 22°C); Ralstonia sp. [Fang 2011]
- 13.45 s-1 for maleylpyruvate (mutant enzyme Q49A, in 50 mM phosphate buffer, pH 8.0, at 22°C); Ralstonia sp. [Fang 2011]
- 22.59 s-1 for maleylpyruvate (mutant enzyme R8A, in 50 mM phosphate buffer, pH 8.0, at 22°C); Ralstonia sp. [Fang 2011]
- 31.47 s-1 for maleylpyruvate (mutant enzyme N108A, in 50 mM phosphate buffer, pH 8.0, at 22°C); Ralstonia sp. [Fang 2011]
- 51.45 s-1 for maleylpyruvate (mutant enzyme R176A, in 50 mM phosphate buffer, pH 8.0, at 22°C); Ralstonia sp. [Fang 2011]

kcat/KM:
- 0.316 mM-1 s-1 for maleylpyruvate (mutant enzyme R8A/R176A, in 50 mM phosphate buffer, pH 8.0, at 22°C); Ralstonia sp. [Fang 2011]
- 1.579 mM-1 s-1 for maleylpyruvate (mutant enzyme R109A, in 50 mM phosphate buffer, pH 8.0, at 22°C); Ralstonia sp. [Fang 2011]
- 175.1 mM-1 s-1 for maleylpyruvate (mutant enzyme T11A, in 50 mM phosphate buffer, pH 8.0, at 22°C); Ralstonia sp. [Fang 2011]
- 179.1 mM-1 s-1 for maleylpyruvate (wild type enzyme, in 50 mM phosphate buffer, pH 8.0, at 22°C); Ralstonia sp. [Fang 2011]
- 2.063 mM-1 s-1 for maleylpyruvate (mutant enzyme Q49A, in 50 mM phosphate buffer, pH 8.0, at 22°C); Ralstonia sp. [Fang 2011]
- 21.84 mM-1 s-1 for maleylpyruvate (mutant enzyme R176A, in 50 mM phosphate buffer, pH 8.0, at 22°C); Ralstonia sp. [Fang 2011]
- 21.96 mM-1 s-1 for maleylpyruvate (mutant enzyme R8A, in 50 mM phosphate buffer, pH 8.0, at 22°C); Ralstonia sp. [Fang 2011]
- 27.31 mM-1 s-1 for maleylpyruvate (mutant enzyme H104A, in 50 mM phosphate buffer, pH 8.0, at 22°C); Ralstonia sp. [Fang 2011]
- 91.31 mM-1 s-1 for maleylpyruvate (mutant enzyme N108A, in 50 mM phosphate buffer, pH 8.0, at 22°C); Ralstonia sp. [Fang 2011]

Specific activity:
- 10 µmol/min/mg (strain RES167-delta-ncg12921 (fragment of DNA encoding for amino acids 52-243 of Ncg12921 deleted)); Corynebacterium glutamicum [Shen 2005]
- 420 µmol/min/mg (strain RES167 (restriction-deficient mutant of ATCC13032)); Corynebacterium glutamicum [Shen 2005]
- 540 µmol/min/mg (strain RES167-delta-ncg12921/pMXJ19-ncg12921 (fragment of DNA encoding for amino acids 52-243 of Ncg12921 deleted and complementation of Ncg12921 generated by a plasmid carrying Ncg12921)); Corynebacterium glutamicum [Shen 2005]
- 8700 µmol/min/mg (recombinant protein expressed in Escherichia coli); Corynebacterium glutamicum [Shen 2005]

Function:
- evolution (BagL is a L-cysteine-dependent catabolic enzyme in microbial metabolism and is distinct member of DinB family, with a four-helix-bundle topology); Paenibacillus sp. [Liu 2012]
- malfunction (disruption of hbzG eliminates the ability to grow on gentisate); Pseudomonas alcaligenes [Liu 2015]
- metabolism (the enzyme is involved in maleylpyruvate catabolism in the gentisate pathway. The maleylpyruvate isomerization route is a complete pathway for gentisate catabolism in the mutant strain strain SponMu, whereas the direct hydrolysis route is not); Pseudomonas alcaligenes [Liu 2015]

Expression:
- up-regulated (the bag cluster is highly transcribed in 3-hydroxybenzoateinduced cells of strain NyZ101); Paenibacillus sp. [Liu 2012]

Source tissue:
- culture condition:2,5-dihydroxybenzoate-grown cell; Klebsiella pneumoniae [Jones 1990]
- culture condition:3-hydroxybenzoate-grown cell; Arthrobacter sp., Klebsiella pneumoniae [Tomasek 1986, Jones 1990]

Variants:
- C61A (site directed mutagenesis); Corynebacterium glutamicum [Wang 2007]
- D102A (completely inactive); Ralstonia sp. [Fang 2011]
- D151A (site directed mutagenesis, completely inactive); Corynebacterium glutamicum [Wang 2007]
- E144A (site directed mutagenesis, completely inactive); Corynebacterium glutamicum [Wang 2007]
- E85A (site directed mutagenesis); Corynebacterium glutamicum [Wang 2007]
- H104A (the mutant shows 15.25% catalytic efficiency compared to the wild type enzyme); Ralstonia sp. [Fang 2011]
- H148A (site directed mutagenesis, completely inactive); Corynebacterium glutamicum [Wang 2007]
- H38A (completely inactive); Ralstonia sp. [Fang 2011]
- H48A (site directed mutagenesis); Corynebacterium glutamicum [Wang 2007]
- H52A (site directed mutagenesis, completely inactive); Corynebacterium glutamicum [Wang 2007]
- N108A (the mutant shows 50.83% catalytic efficiency compared to the wild type enzyme); Ralstonia sp. [Fang 2011]
- N56A (site directed mutagenesis, completely inactive); Corynebacterium glutamicum [Wang 2007]
- P53A (completely inactive); Ralstonia sp. [Fang 2011]
- Q49A (the mutant shows 1.15% catalytic efficiency compared to the wild type enzyme); Ralstonia sp. [Fang 2011]
- Q64A (completely inactive); Ralstonia sp. [Fang 2011]
- R109A (the mutant shows 0.88% catalytic efficiency compared to the wild type enzyme); Ralstonia sp. [Fang 2011]
- R110A (completely inactive); Ralstonia sp. [Fang 2011]
- R141A (site directed mutagenesis, completely inactive); Corynebacterium glutamicum [Wang 2007]
- R176A (the mutant shows 12.2% catalytic efficiency compared to the wild type enzyme); Ralstonia sp. [Fang 2011]
- R222A (site directed mutagenesis, completely inactive); Corynebacterium glutamicum [Wang 2007]
- R82A (site directed mutagenesis, partially inactive); Corynebacterium glutamicum [Wang 2007]
- R8A (the mutant shows 12.26% catalytic efficiency compared to the wild type enzyme); Ralstonia sp. [Fang 2011]
- R8A/R176A (the mutant shows 0.18% catalytic efficiency compared to the wild type enzyme); Ralstonia sp. [Fang 2011]
- S78A (site directed mutagenesis, almost completely inactive); Corynebacterium glutamicum [Wang 2007]
- S9A (completely inactive); Ralstonia sp. [Fang 2011]
- T11A (the mutant shows 97.81% catalytic efficiency compared to the wild type enzyme); Ralstonia sp. [Fang 2011]
- W44A (site directed mutagenesis, completely inactive); Corynebacterium glutamicum [Wang 2007]
- Y76A (site directed mutagenesis, completely inactive); Corynebacterium glutamicum [Wang 2007]

Subunits:
- sequence analysis and homology modeling; Paenibacillus sp. [Liu 2012]
- homodimer; Paenibacillus sp. [Liu 2012]
- monomer (1 * 25000, SDS-PAGE); Klebsiella pneumoniae [Robson 1996]
- monomer (1 * 30000, SDS-PAGE); Rhodococcus sp. [Liu 2010]
- monomer (1 x 33000, SDS-Page); Corynebacterium glutamicum [Feng 2006]

Molecular weight:
- 25000 Da (1 * 25000, SDS-PAGE); Klebsiella pneumoniae [Robson 1996]
- 28000 Da (SDS-PAGE, gel filtration); Corynebacterium glutamicum [Wang 2007]
- 29000 Da (gel filtration); Rhodococcus sp. [Liu 2010]
- 30000 Da (1 * 30000, SDS-PAGE); Rhodococcus sp. [Liu 2010]
- 30000 Da (gel filtration); Klebsiella pneumoniae [Robson 1996]
- 32000 Da (SDS-PAGE); Corynebacterium glutamicum [Shen 2005]
- 33000 Da (SDS-PAGE); Corynebacterium glutamicum [Feng 2006]
- 34000 Da (gel filtration); Corynebacterium glutamicum [Feng 2006]

pH optimum:
- 7.2-8; Pseudomonas sp. [Lack 1961]
- 7.4 (assay at); Pseudomonas alcaligenes [Liu 2015]
- 8 (assay at); Paenibacillus sp. [Liu 2012]

pH range:
- 5.5-9 (degradation of isocarbophos and organophosphate pesticides by scl-2); Arthrobacter sp. [Rong 2009]
- 6-7.6 (activity at pH 6.0 is 60% of the activity at pH 7.6); Pseudomonas sp. [Lack 1961]

Temperature optimum:
- 23 °C (assay at); Pseudomonas alcaligenes [Liu 2015]
- 30 °C (assay at); Paenibacillus sp. [Liu 2012]
- 35 °C (degradation of isocarbophos and organophosphate pesticides by scl-2); Arthrobacter sp. [Rong 2009]

Storage:
- at -80°C; Corynebacterium glutamicum [Feng 2006, Wang 2007]

Crystal structure:
- of the wild type and one mutated enzyme (H52A), enzyme contains two domains; Corynebacterium glutamicum [Wang 2007]

Cloning:
- expressed in Escherichia coli Rosetta (DE3) pLysS cells; Rhodococcus sp. [Liu 2010]
- expression in Escherichia coli; Pseudomonas putida, Corynebacterium glutamicum [Jain 1996, Shen 2005, Feng 2006, Wang 2007]
- gene bagL, DNA and amino acid sequence determination and analysis, phylogenetic analysis, comparison of genetic organization of gentisate catabolic gene clusters, recombinant expression of the N-terminall His6-tagged enzyme in Escherichia coli strain BL21(DE3); Paenibacillus sp. [Liu 2012]
- N-terminal His-tagged wild type enzyme and mutants are expressed in Escherichia coli BL21(DE3) cells; Ralstonia sp. [Fang 2011]
- overexpression in Escherichia coli; Pseudomonas alcaligenes [Liu 2015]
- transformation into Escherichia coli 5K; Klebsiella pneumoniae [Robson 1996]

Purification:
- cell extracts are prepared; Arthrobacter sp. [Rong 2009]
- Ni-NTA agarose column chromatography; Rhodococcus sp. [Liu 2010]
- Ni-NTA column chromatography and gel filtration; Ralstonia sp. [Fang 2011]
- of the recombinant enzyme; Corynebacterium glutamicum [Feng 2006]
- of the recombinant wild type and mutant enzymes; Corynebacterium glutamicum [Wang 2007]
- recombinant His6-tagged enzyme to homogeneity from Escherichia coli strain BL21(DE3) by nickel affinity chromatography, dialysis, and ultrafiltration; Paenibacillus sp. [Liu 2012]

Application:
- degradation (the potential use of pure culture microbial cells for the cleanup of organophosphorus-pesticide-contaminated enviroments is highlighted, and the mechanisms for isocarbophos degradation are presented); Arthrobacter sp. [Rong 2009]
- medicine (mycothiol as target for clinical treatment); Corynebacterium glutamicum [Feng 2006]

Names used:
- 3-maleylpyruvate cis-trans-isomerase; Corynebacterium glutamicum [Feng 2006, Wang 2007]
- BagL; Paenibacillus sp. [Liu 2012]
- HbzG; Pseudomonas alcaligenes [Liu 2015]
- maleylpyruvate isomerase; Corynebacterium glutamicum, Arthrobacter sp. [Shen 2005, Feng 2006, Wang 2007, Rong 2009]
- MDMPI (mycothiol dependent maleylpyruvate isomerase); Corynebacterium glutamicum [Feng 2006, Wang 2007]
- msh gene; Corynebacterium glutamicum [Feng 2006]
- mycothiol-dependent maleylpyruvate isomerase; Rhodococcus sp. [Liu 2010]
- NagL; Ralstonia sp. [Fang 2011]
- NarL; Rhodococcus sp. [Liu 2010]
- ncgl2918 gene; Corynebacterium glutamicum [Feng 2006]
- thiol-dependent maleylpyruvate isomerase; Paenibacillus sp. [Liu 2012]

References:
[Lack 1961] Lack, L. Enzymic cis-trans isomerization of maleylpyruvic acid (1961), J. Biol. Chem., 236, 2835-2840.
[Tomasek 1986] Tomasek, P.H.; Crawford, R.L. Initial reactions of xanthone biodegradation by an Arthrobacter sp. (1986), J. Bacteriol., 167, 818-827.
[Hagedorn 1985] Hagedorn, S.R.; Bradley, G.; Chapman, P.J. Glutathione-independent isomerization of maleylpyruvate by Bacillus megaterium and other gram-positive bacteria (1985), J. Bacteriol., 163, 640-647.
[Clark 1979] Clark, J.S.; Buswell, J.A. Catabolism of gentisic acid by two strains of Bacillus stearothermophilus (1979), J. Gen. Microbiol., 112, 191-195.
[Crawford 1979] Crawford, R.L.; Olson, P.E. Catabolism of 2-hydroxybenzoate by Bacillus species (1979), FEMS Microbiol. Lett., 5, 193-195.
[Robson 1996] Robson, N.D.; Parrott, S.; Cooper, R.A. In vitro formation of a catabolic plasmid carrying Klebsiella pneumoniae DNA that allows growth of Escherichia coli K-12 on 3-hydroxybenzoate (1996), Microbiology, 142, 2115-2120.
[Jones 1990] Jones, D.C.N.; Cooper, R.A. Catabolism of 3-hydroxybenzoate by the gentisate pathway in Klebsiella pneumoniae M5a1 (1990), Arch. Microbiol., 154, 489-495.
[Goetz 1992] Goetz, F.E.; Harmuth, L.J. Gentisatwe pathway in Salmonella typhimurium: metabolism of m-hydroxybenzoate and gentisate (1992), FEMS Microbiol. Lett., 97, 45-50.
[Suemori 1995] Suemori, A.; Nakajima, K.; Kurane, R.; Nakamura, Y. o-, m- and p-Hydroxybenzoate degradative pathways in Rhodococcus erythropolis (1995), FEMS Microbiol. Lett., 125, 31-36.
[Jain 1996] Jain, R.K. The molecular cloning of genes specifying some enzymes of the 3,5-xylenol degradative pathway (1996), Appl. Microbiol. Biotechnol., 45, 502-508.
[Shen 2005] Shen, X.H.; Jiang, C.Y.; Huang, Y.; Liu, Z.P.; Liu, S.J. Functional identification of novel genes involved in the glutathione-independent gentisate pathway in Corynebacterium glutamicum (2005), Appl. Environ. Microbiol., 71, 3442-3452.
[Feng 2006] Feng, J.; Che, Y.; Milse, J.; Yin, Y.J.; Liu, L.; Rueckert, C.; Shen, X.H.; Qi, S.W.; Kalinowski, J.; Liu, S.J. The gene ncgl2918 encodes a novel maleylpyruvate isomerase that needs mycothiol as cofactor and links mycothiol biosynthesis and gentisate assimilation in Corynebacterium glutamicum (2006), J. Biol. Chem., 281, 10778-10785.
[Wang 2007] Wang, R.; Yin, Y.J.; Wang, F.; Li, M.; Feng, J.; Zhang, H.M.; Zhang, J.P.; Liu, S.J.; Chang, W.R. Crystal structures and site-directed mutagenesis of a mycothiol-dependent enzyme reveal a novel folding and molecular basis for mycothiol-mediated maleylpyruvate isomerization (2007), J. Biol. Chem., 282, 16288-16294.
[Rong 2009] Rong, L.; Guo, X.; Chen, K.; Zhu, J.; Li, S.; Jiang, J. Isolation of an isocarbophos-degrading strain of Arthrobacter sp. scl-2 and identification of the degradation pathway (2009), J. Microbiol. Biotechnol., 19, 1439-1446.
[Liu 2010] Liu, T.T.; Xu, Y.; Liu, H.; Luo, S.; Yin, Y.J.; Liu, S.J.; Zhou, N.Y. Functional characterization of a gene cluster involved in gentisate catabolism in Rhodococcus sp. strain NCIMB 12038 (2010), Appl. Microbiol. Biotechnol., 90, 671-678.
[Fang 2011] Fang, T.; Li, D.F.; Zhou, N.Y. Identification and clarification of the role of key active site residues in bacterial glutathione S-transferase zeta/maleylpyruvate isomerase (2011), Biochem. Biophys. Res. Commun., 410, 452-456.
[Liu 2012] Liu, T.T.; Zhou, N.Y. Novel L-cysteine-dependent maleylpyruvate isomerase in the gentisate pathway of Paenibacillus sp. strain NyZ101 (2012), J. Bacteriol., 194, 3987-3994.
[Liu 2015] Liu, K.; Xu, Y.; Zhou, N.Y. Identification of a specific maleate hydratase in the direct hydrolysis route of the gentisate pathway (2015), Appl. Environ. Microbiol., 81, 5753-5760 .